Organism: Homo sapiens
Source: PhosphoSitePlus regulatory sites

Modified sites with a known effect (2):
- S228 phosphorylation: ELAALQGsETPGKGG | domain 7tm_1 | function: molecular association, regulation | protein binding: ARRB1 (induced) | note: followed by arrestin-dependent ERK phosphorylation | PMID 28652372
- S273 phosphorylation: PRLLQAYsWKEEEEE | domain 7tm_1 | function: molecular association, regulation | protein binding: ARRB1 (induced) | note: followed by arrestin-dependent ERK phosphorylation | PMID 28652372

Protein: CHRM1 (cholinergic receptor muscarinic 1)
Protein type: GPCR, family 1; Membrane protein, integral; Membrane protein, multi-pass; Receptor, GPCR
UniProt: P11229
